Relations of Homo sapiens MIR1587 in Comparative Toxicogenomics Database, through Pathway Commons

MIR1587 is affected by paracetamol [PMID 25092309]; sodium arsenite [PMID 28972549, 29207610].